Pathway figure: Promising Intervention Approaches to Potentially Resolve Neuroinflammation And Steroid Hormones Alterations in Alzheimer’s Disease and Its Neuropsychiatric Symptoms
Paper: Promising Intervention Approaches to Potentially Resolve Neuroinflammation And Steroid Hormones Alterations in Alzheimer’s Disease and Its Neuropsychiatric Symptoms. Catia Scassellati, et al. Aging Dis. 2021 Aug;12(5):1337-1357. PMC8279527, F3

Caption: Mechanisms of action of Nutraceuticals (Ns) and Ozone (O3) on NF-kB (nuclear factor kappa-light-chain-enhancer of activated B cells)/Keap1 (kelch-like ECH-associated protein)/Nrf2 (nuclear factor erythroid 2-related factor 2) molecular pathways. Here, we illustrate how NF-κB and Keap1/Nrf2 signalling pathways involved in the neuroinflammation/neurodegeneration in Alzheimer’s Disease mechanisms can be therapeutic targets for Nutraceuticals (Ns) and Ozone (O3) molecule. In the absence of stimuli, NF-κB is found in cytoplasm bound to the inhibitory IκB (nuclear factor of kappa light polypeptide gene enhancer in B-cell inhibitor) proteins. In response to stimuli (Reactive oxygen species, ROS), IκB proteins are rapidly phosphorylated by IκB kinase and ultimately degraded by the 26S proteasome. The resulting release of NF-κB and subsequent translocation to the nucleus promote its action on target genes involved in inflammation/immunity (pro-inflammatory cytokines). If chronic, this can provoke neuroinflammation/neurodegeneration. O3 (by second messengers: Hydrogen Peroxide, H2O2 and 4-Hydroxynonenal, 4HNE) and Ns can block this system, contributing to an anti-inflammatory response. On the other hand, the Keap1/Nrf2 pathway is organized in this way: in the absence of stimuli, Nrf2 binds to its repressor Keap1, an adapter between Nrf2 and Cullin 3 protein, which leads to ubiquitination followed by proteasome degradation. Under oxidative stress, after heterodimerization with the Muscoloaponeurotic Fibrosarcoma (MAFs), the Nrf2 translocates to the nucleus, where it dimerizes and binds to ARE (Antioxidant Response Element) genes: Superoxide dismutase (SOD), Glutathione (GSH), Glutathione-S-Transferase (GST), Glutamate-cysteine ligase (GCL), heme oxygenase 1 (HO-1), NADPH:quinone oxidoreductase 1 (NQO1), and other anti-oxidant enzymes, provoking a strong anti-oxidant response. HO-1 is a gene encoding enzyme that catalyses the degradation of heme in carbon monoxide (CO), that in turn is an inhibitor of the NF-κB pathway, thereby decreasing the expression of pro-inflammatory cytokines. HO-1 directly inhibits the pro-inflammatory cytokines and activates the anti-inflammatory cytokines. Keap1 can also prevents NF-κB activity via IKK (IκB kinase) inhibition. O3 (by second messengers: Hydrogen Peroxide, H2O2 and 4-Hydroxynonenal, 4HNE) and Ns can activate Keap1/Nrf2 signalling exercising both anti-inflammatory and anti-oxidant effects. O3 and Ns can activate pro-autophagy and anti-apoptosis mechanisms and block proteosome degradation. Ns can have significant effects on Aβ and τ toxicity and aggregation, decreasing the neurodegeneration.
